Pathway: malonyl-CoA biosynthesis
Organism: Helianthus annuus (Common sunflower)

Class: Lipid metabolism

Sub-pathway: malonyl-CoA from acetyl-CoA
Step 1 of 1: Acetyl-coenzyme A carboxylase carboxyl transferase subunit beta, chloroplastic, gene accD, UniProt Q1KXV0, EC 2.1.3.15
  N(6)-carboxybiotinyl-L-lysyl-[protein] + acetyl-CoA = N(6)-biotinyl-L-lysyl-[protein] + malonyl-CoA [RHEA:54728]
  Cofactors: Zn(2+)
  Location: Plastid, chloroplast stroma
  Function: Component of the acetyl coenzyme A carboxylase (ACC) complex. Biotin carboxylase (BC) catalyzes the carboxylation of biotin on its carrier protein (BCCP) and then the CO(2) group is transferred by the transcarboxylase to acetyl-CoA to form malonyl-CoA.
  Evidence for the pathway: by sequence model
